F11R: pathway-derived functional interactions
Reactome functional interaction network. Organism: Homo sapiens.

F11R acts on [activation] MAPK1, MAPK3, PIK3CA, PIK3R1, PTK2.
F11R is acted on by [activation, same reaction] FGF2.
F11R is acted on by [activation] AFDN, NECTIN3, VTN.
F11R is functionally linked, without direction, to [same complex, same reaction, shared input] ITGAV, ITGB3.
F11R is functionally linked, without direction, to [same complex, shared input] CLDN1, FKBP1A, ITGAL, ITGB2, PARD3, PARD6A, PARD6B, PARD6G, PRKCI, RPS27A, SMURF1, TGFB1, TGFBR1, TGFBR2, UBA52, UBB, UBC.
F11R is functionally linked, without direction, to [same complex] ARHGEF18, CGN, PRKCZ, RHOA.